Curated chemical-gene interactions, Comparative Toxicogenomics Database
Organism: Rattus norvegicus

The compound results in increased expression of mRNA:
- Adcyap1r1, Cspp1, Cwf19l2, Cyp1a1, Dlg2, Dnah8, Dync1li2, Gabra4, Gata3, Gstm2, Hgf, Ibsp, Ighg1, Itgam, Klk1c9, Lepr, Neurod1, Npy5r, Scn1a, Slc6a1, Syn2, Tnfsf4 (PMID 12832660)
- Nos1 (PMID 9500967)

The compound results in increased expression of protein:
- Cyp1a1, Cyp2b1, Cyp3a2, Hmox1 (PMID 20533758)
- Fos (PMID 18693129)
- Ptgs2 (PMID 9500967)

The compound analog results in increased expression of protein:
- Cyp1a1, Cyp2b1, Cyp3a2, Hmox1 (PMID 20533758)

The compound results in decreased activity of protein:
- Ache (PMID 12589378)
- Cyp1a2 (PMID 15258105)
- Kcnn2 (PMID 10915830)

The compound results in decreased expression of mRNA:
- Ccl5, Mybpc1, Snca (PMID 12832660)

The compound analog results in decreased activity of protein:
- Ache (PMID 19053746)

Interactions in context:
- the compound inhibits the reaction [Hydrogen Peroxide results in increased expression of BAX mRNA] (PMID 12414117)
- the compound inhibits the reaction [Hydrogen Peroxide results in increased expression of BAX protein] (PMID 12414117)
- the compound inhibits the reaction [telenzepine binds to CHRM1 protein] (PMID 2606156)
- the compound inhibits the reaction [otenzepad binds to CHRM2 protein] (PMID 2606156)
- CYP1A1 protein affects the metabolism of the compound (PMID 15258105)
- the compound inhibits the reaction [Tetrachlorodibenzodioxin results in increased activity of CYP1A1 protein] (PMID 18493746)
- CYP1A2 protein affects the metabolism of the compound (PMID 15258105)
- the compound inhibits the reaction [Tetrachlorodibenzodioxin results in increased activity of CYP1A2 protein] (PMID 18493746)
- Zonisamide inhibits the reaction [the compound results in increased expression of FOS protein] (PMID 18693129)
- the compound inhibits the reaction [Pyrilamine binds to HRH1 protein] (PMID 2606156)
- the compound inhibits the reaction [Hydrogen Peroxide results in increased expression of TP53 mRNA] (PMID 12414117)
- the compound inhibits the reaction [Hydrogen Peroxide results in increased expression of TP53 protein] (PMID 12414117)

Effects on cell and tissue processes:
- the compound inhibits the reaction [Hydrogen Peroxide results in increased apoptotic DNA fragmentation], in PC12 Cells (PMID 12414117)
- the compound inhibits the reaction [Hydrogen Peroxide results in increased apoptotic process], in PC12 Cells (PMID 12414117)
- Atropine inhibits the reaction [the compound results in increased regulation of blood pressure], in Cardiovascular System (PMID 11150921)
- Mecamylamine promotes the reaction [Atropine inhibits the reaction [the compound results in increased regulation of blood pressure]], in Cardiovascular System (PMID 11150921)
- Prazosin inhibits the reaction [the compound results in increased regulation of blood pressure], in Cardiovascular System (PMID 11150921)
- the compound results in increased regulation of blood pressure, in Cardiovascular System (PMID 11150921)
- the compound analog results in increased response to oxidative stress, in Liver (PMID 20533758)
- the compound results in increased response to oxidative stress, in Liver (PMID 20533758)

Compound: Tacrine (MeSH D013619)
